mpzl1l (ZFIN:ZDB-GENE-050417-455)
GO-CAM causal activity model. Organism: Danio rerio.

Annotated activities:
- mpzl1l acts causally upstream of or within convergent extension involved in axis elongation [PMID 24865967]
- mpzl1l has protein binding; input ptpn11a [PMID 24865967]